RNA Polymerase I Transcription

Organism: Homo sapiens
Source: Reactome R-HSA-73864; GO: transcription by RNA polymerase I (GO:0006360)

RNA polymerase (Pol) I (one of three eukaryotic nuclear RNA polymerases) is devoted to the transcription of the ribosomal DNA genes, which are found in multiple arrayed copies in every eukaryotic cell. These genes encode for the large ribosomal RNA precursor, which is then processed into the three largest subunits of the ribosomal RNA, the 18S, 28S, and 5.8S RNAs. In human cells the rDNA gene clusters are localized on the short arm of the five pairs of the acrocentric chromosomes. The rRNA promoter has two essential and specially spaced sequences: a CORE element and an upstream control element (UCE, also called UPE). The CORE element of the human promoter overlaps with the transcription start site, extending from 20 to 45, and is required for specific initiation of transcription.
The polymerase is a multisubunit complex, composed of two large subunits (the most conserved portions include the catalytic site that shares similarity with other eukaryotic and bacterial multisubunit RNA polymerases) and a number of smaller subunits. Under a number of experimental conditions the core is competent to mediate ribonucleic acid synthesis, in vivo however, it requires additional factors to select the appropriate template. In humans the RNA transcript (45S) is approximately 13,000 nucleotides long. Before leaving the nucleus as assembled ribosomal particles, the 45S rRNA is cleaved to give one copy each of the 28S rRNA, the 18S rRNA, and the 5.8S rRNA. Equal quantities of the three rRNAs are produced by initially transcribing them as one transcript.
Evidence (PubMed): 14969726

Parent pathway: Gene expression (Transcription)
Contains the pathways:
- RNA Polymerase I Transcription Termination
- RNA Polymerase I Promoter Clearance

Genes (sub-pathways included) (81): CAVIN1, CBX3, CCNH, CDK7, CHD3, CHD4, EHMT2, ERCC2, ERCC3, ERCC6, GATAD2A, GATAD2B, GTF2H1, GTF2H2, GTF2H3, GTF2H4, GTF2H5, H2AB1, H2AC14, H2AC18, H2AC20, H2AC4, H2AC6, H2AC7, H2AJ, H2AX, H2AZ2, H2BC1, H2BC11, H2BC12, H2BC12L, H2BC13, H2BC14, H2BC15, H2BC17, H2BC21, H2BC26, H2BC3, H2BC4, H2BC5, H2BC9, H3-3A, H3C1, H3C15, H4C1, HDAC1, HDAC2, KAT2A, KAT2B, MAPK3, MBD2, MBD3, MNAT1, MTA1, MTA2, MTA3, POLR1A, POLR1B, POLR1C, POLR1D, POLR1E, POLR1F, POLR1G, POLR1H, POLR2E, POLR2F, POLR2H, POLR2K, POLR2L, RBBP4, RBBP7, RNA45S5, RRN3, TAF1A, TAF1B, TAF1C, TAF1D, TBP, TTF1, U13369, UBTF